3-(3-amino-1,2,4-oxadiazol-5-yl)-5-chloro-2,6-pyrazinediamine
Rattus norvegicus, Comparative Toxicogenomics Database, MeSH C025936

Effects on cell and tissue processes:
- 3-(3-amino-1,2,4-oxadiazol-5-yl)-5-chloro-2,6-pyrazinediamine results in increased positive regulation of urine volume, in Urinary Tract (PMID 7392036)
- Hydrochlorothiazide promotes the reaction [3-(3-amino-1,2,4-oxadiazol-5-yl)-5-chloro-2,6-pyrazinediamine results in increased positive regulation of urine volume], in Urinary Tract (PMID 7392036)
- 3-(3-amino-1,2,4-oxadiazol-5-yl)-5-chloro-2,6-pyrazinediamine results in increased renal sodium excretion, in Urinary Tract (PMID 7392036)
- Hydrochlorothiazide promotes the reaction [3-(3-amino-1,2,4-oxadiazol-5-yl)-5-chloro-2,6-pyrazinediamine results in increased renal sodium excretion], in Urinary Tract (PMID 7392036)
